Drug group: Tesevatinib
KEGG drug group DG03101

## Class
* Antineoplastic
* DG01918  Tyrosine kinase inhibitor
* DG01917  Receptor tyrosine kinase inhibitor

## Members
* D11772  Tesevatinib (USAN/INN)
* D11773  Tesevatinib tosylate (USAN)
